Type: complex
Organism: Homo sapiens

Targets:
[this complex] up-regulates the activity of SNARE_complex (complex) by binding. PMID 30205058

Regulator: Exocyst_EXOC6 variant
Identifier: SIGNOR-C492
Members: EXOC5, EXOC3, EXOC8, EXOC6, EXOC4, EXOC2, EXOC1, EXOC7